Organism: Bos taurus
Type: enzyme
EC: 3.2.1.17
General function: Involved in lysozyme activity

Associated metabolites
N-Acetyl-D-glucosamine; Chitin

Protein: Sperm acrosome-associated protein 5 (gene SPACA5, UniProt Q32PD6, BMDBP00711)